Receptor: Kat5
Organism: Mus musculus
Protein name: Histone acetyltransferase KAT5

Ligands in cell-cell communication lists:
1. Efna1 (Ephrin-A1): listed by Ding 2016